mito-carboxy proxyl
Mus musculus, Comparative Toxicogenomics Database, MeSH C571715

Interactions in context:
- mito-carboxy proxyl inhibits the reaction [Particulate Matter results in increased methylation of CDKN2A promoter] (PMID 22355787)
- mito-carboxy proxyl inhibits the reaction [Particulate Matter results in increased expression of DNMT1 mRNA] (PMID 22355787)
- mito-carboxy proxyl inhibits the reaction [Particulate Matter results in increased expression of DNMT1 protein] (PMID 22355787)
- mito-carboxy proxyl inhibits the reaction [Particulate Matter results in increased methylation of MMP2 promoter] (PMID 22355787)

Effects on cell and tissue processes:
- mito-carboxy proxyl inhibits the reaction [Particulate Matter results in increased cell death], in Pulmonary Alveoli, Epithelial Cells, Cells, Cultured (PMID 22355787)
- mito-carboxy proxyl inhibits the reaction [Particulate Matter results in increased protein oxidation], in Pulmonary Alveoli, Epithelial Cells, Cells, Cultured (PMID 22355787)
